Hayer2005_AMPAR_traff_model1 (BioModels MODEL9086518048) (part 4 of 7)

Publication: PMID 16110334

131. PP2B_slash_CaM_Ca_n_minus_CaNAB_slash_dephosph_inhib1_2: PP2B_slash_CaM_Ca_n_minus_CaNAB_slash_dephosph_inhib1_slash_dephosph_inhib1_cplx [geometry] => PP1_slash_I1 [geometry] + PP2B_slash_CaM_Ca_n_minus_CaNAB [geometry]
   rate = k3 * PP2B_slash_CaM_Ca_n_minus_CaNAB_slash_dephosph_inhib1_slash_dephosph_inhib1_cplx
   with k3 = 3.06e-17 litre second^-1
132. PP2B_slash_CaM_Ca_n_minus_CaNAB_slash_dephosph_minus_PP1_minus_I_star__1: PP1_slash_PP1_minus_I1_star_ [geometry] + PP2B_slash_CaM_Ca_n_minus_CaNAB [geometry] <=> PP2B_slash_CaM_Ca_n_minus_CaNAB_slash_dephosph_minus_PP1_minus_I_star__slash_dephosph_minus_PP1_minus_I_star__cplx [geometry]
   rate = k1 * PP1_slash_PP1_minus_I1_star_ * PP2B_slash_CaM_Ca_n_minus_CaNAB - k2 * PP2B_slash_CaM_Ca_n_minus_CaNAB_slash_dephosph_minus_PP1_minus_I_star__slash_dephosph_minus_PP1_minus_I_star__cplx
   with k1 = 3.07798e-17 litre^2 10^-6 mole^-1 second^-1, k2 = 1.224e-16 litre second^-1
133. PP2B_slash_CaM_Ca_n_minus_CaNAB_slash_dephosph_minus_PP1_minus_I_star__2: PP2B_slash_CaM_Ca_n_minus_CaNAB_slash_dephosph_minus_PP1_minus_I_star__slash_dephosph_minus_PP1_minus_I_star__cplx [geometry] => PP1_slash_PP1_minus_I1 [geometry] + PP2B_slash_CaM_Ca_n_minus_CaNAB [geometry]
   rate = k3 * PP2B_slash_CaM_Ca_n_minus_CaNAB_slash_dephosph_minus_PP1_minus_I_star__slash_dephosph_minus_PP1_minus_I_star__cplx
   with k3 = 3.06e-17 litre second^-1
134. PP2B_slash_CaM_Ca_n_minus_CaNAB_slash_dephosph_inhib1_PSD_1: PP1_PSD_slash_I1_star_ [geometry_sbo_1_sbc_] + PP2B_slash_CaM_Ca_n_minus_CaNAB [geometry] <=> PP2B_slash_CaM_Ca_n_minus_CaNAB_slash_dephosph_inhib1_PSD_slash_dephosph_inhib1_PSD_cplx [geometry]
   rate = k1 * PP1_PSD_slash_I1_star_ * PP2B_slash_CaM_Ca_n_minus_CaNAB - k2 * PP2B_slash_CaM_Ca_n_minus_CaNAB_slash_dephosph_inhib1_PSD_slash_dephosph_inhib1_PSD_cplx
   with k1 = 3.42004e-18 litre^2 10^-6 mole^-1 second^-1, k2 = 1.224e-16 litre second^-1
135. PP2B_slash_CaM_Ca_n_minus_CaNAB_slash_dephosph_inhib1_PSD_2: PP2B_slash_CaM_Ca_n_minus_CaNAB_slash_dephosph_inhib1_PSD_slash_dephosph_inhib1_PSD_cplx [geometry] => PP1_PSD_slash_I1 [geometry_sbo_1_sbc_] + PP2B_slash_CaM_Ca_n_minus_CaNAB [geometry]
   rate = k3 * PP2B_slash_CaM_Ca_n_minus_CaNAB_slash_dephosph_inhib1_PSD_slash_dephosph_inhib1_PSD_cplx
   with k3 = 3.06e-17 litre second^-1
136. PP2B_slash_CaM_Ca_n_minus_CaNAB_slash_dephosph_minus_PP1_minus_I_star__PSD_1: PP1_PSD_slash_PP1_minus_I1_star_ [geometry_sbo_1_sbc_] + PP2B_slash_CaM_Ca_n_minus_CaNAB [geometry] <=> PP2B_slash_CaM_Ca_n_minus_CaNAB_slash_dephosph_minus_PP1_minus_I_star__PSD_slash_dephosph_minus_PP1_minus_I_star__PSD_cplx [geometry]
   rate = k1 * PP1_PSD_slash_PP1_minus_I1_star_ * PP2B_slash_CaM_Ca_n_minus_CaNAB - k2 * PP2B_slash_CaM_Ca_n_minus_CaNAB_slash_dephosph_minus_PP1_minus_I_star__PSD_slash_dephosph_minus_PP1_minus_I_star__PSD_cplx
   with k1 = 3.42004e-18 litre^2 10^-6 mole^-1 second^-1, k2 = 1.224e-16 litre second^-1
137. PP2B_slash_CaM_Ca_n_minus_CaNAB_slash_dephosph_minus_PP1_minus_I_star__PSD_2: PP2B_slash_CaM_Ca_n_minus_CaNAB_slash_dephosph_minus_PP1_minus_I_star__PSD_slash_dephosph_minus_PP1_minus_I_star__PSD_cplx [geometry] => PP1_PSD_slash_PP1_minus_I1 [geometry_sbo_1_sbc_] + PP2B_slash_CaM_Ca_n_minus_CaNAB [geometry]
   rate = k3 * PP2B_slash_CaM_Ca_n_minus_CaNAB_slash_dephosph_minus_PP1_minus_I_star__PSD_slash_dephosph_minus_PP1_minus_I_star__PSD_cplx
   with k3 = 3.06e-17 litre second^-1
138. PP2B_slash_CaM_Ca_n_minus_CaNAB_slash_PP2B_sbo_17_sbc__1: AMPAR_slash_A845_star__B [geometry] + PP2B_slash_CaM_Ca_n_minus_CaNAB [geometry] <=> PP2B_slash_CaM_Ca_n_minus_CaNAB_slash_PP2B_sbo_17_sbc__slash_PP2B_sbo_17_sbc__cplx [geometry]
   rate = k1 * AMPAR_slash_A845_star__B * PP2B_slash_CaM_Ca_n_minus_CaNAB - k2 * PP2B_slash_CaM_Ca_n_minus_CaNAB_slash_PP2B_sbo_17_sbc__slash_PP2B_sbo_17_sbc__cplx
   with k1 = 1.81064e-16 litre^2 10^-6 mole^-1 second^-1, k2 = 7.2e-16 litre second^-1
139. PP2B_slash_CaM_Ca_n_minus_CaNAB_slash_PP2B_sbo_17_sbc__2: PP2B_slash_CaM_Ca_n_minus_CaNAB_slash_PP2B_sbo_17_sbc__slash_PP2B_sbo_17_sbc__cplx [geometry] => AMPAR_slash_A_B [geometry] + PP2B_slash_CaM_Ca_n_minus_CaNAB [geometry]
   rate = k3 * PP2B_slash_CaM_Ca_n_minus_CaNAB_slash_PP2B_sbo_17_sbc__slash_PP2B_sbo_17_sbc__cplx
   with k3 = 1.8e-16 litre second^-1
140. PP2B_slash_CaM_Ca_n_minus_CaNAB_slash_PP2B_sbo_18_sbc__1: AMPAR_slash_A831_star_845_star__B [geometry] + PP2B_slash_CaM_Ca_n_minus_CaNAB [geometry] <=> PP2B_slash_CaM_Ca_n_minus_CaNAB_slash_PP2B_sbo_18_sbc__slash_PP2B_sbo_18_sbc__cplx [geometry]
   rate = k1 * AMPAR_slash_A831_star_845_star__B * PP2B_slash_CaM_Ca_n_minus_CaNAB - k2 * PP2B_slash_CaM_Ca_n_minus_CaNAB_slash_PP2B_sbo_18_sbc__slash_PP2B_sbo_18_sbc__cplx
   with k1 = 1.81064e-16 litre^2 10^-6 mole^-1 second^-1, k2 = 7.2e-16 litre second^-1
141. PP2B_slash_CaM_Ca_n_minus_CaNAB_slash_PP2B_sbo_18_sbc__2: PP2B_slash_CaM_Ca_n_minus_CaNAB_slash_PP2B_sbo_18_sbc__slash_PP2B_sbo_18_sbc__cplx [geometry] => AMPAR_slash_A831_star__B [geometry] + PP2B_slash_CaM_Ca_n_minus_CaNAB [geometry]
   rate = k3 * PP2B_slash_CaM_Ca_n_minus_CaNAB_slash_PP2B_sbo_18_sbc__slash_PP2B_sbo_18_sbc__cplx
   with k3 = 1.8e-16 litre second^-1
142. PP2B_slash_CaM_Ca_n_minus_CaNAB_slash_PP2B_sbo_19_sbc__1: AMPAR_slash_A845_star__B831_star_ [geometry] + PP2B_slash_CaM_Ca_n_minus_CaNAB [geometry] <=> PP2B_slash_CaM_Ca_n_minus_CaNAB_slash_PP2B_sbo_19_sbc__slash_PP2B_sbo_19_sbc__cplx [geometry]
   rate = k1 * AMPAR_slash_A845_star__B831_star_ * PP2B_slash_CaM_Ca_n_minus_CaNAB - k2 * PP2B_slash_CaM_Ca_n_minus_CaNAB_slash_PP2B_sbo_19_sbc__slash_PP2B_sbo_19_sbc__cplx
   with k1 = 1.81064e-16 litre^2 10^-6 mole^-1 second^-1, k2 = 7.2e-16 litre second^-1
143. PP2B_slash_CaM_Ca_n_minus_CaNAB_slash_PP2B_sbo_19_sbc__2: PP2B_slash_CaM_Ca_n_minus_CaNAB_slash_PP2B_sbo_19_sbc__slash_PP2B_sbo_19_sbc__cplx [geometry] => AMPAR_slash_A_B831_star_ [geometry] + PP2B_slash_CaM_Ca_n_minus_CaNAB [geometry]
   rate = k3 * PP2B_slash_CaM_Ca_n_minus_CaNAB_slash_PP2B_sbo_19_sbc__slash_PP2B_sbo_19_sbc__cplx
   with k3 = 1.8e-16 litre second^-1
144. PP2B_slash_CaM_Ca_n_minus_CaNAB_slash_PP2B_sbo_20_sbc__1: AMPAR_slash_A831_star_845_star__B831_star_ [geometry] + PP2B_slash_CaM_Ca_n_minus_CaNAB [geometry] <=> PP2B_slash_CaM_Ca_n_minus_CaNAB_slash_PP2B_sbo_20_sbc__slash_PP2B_sbo_20_sbc__cplx [geometry]
   rate = k1 * AMPAR_slash_A831_star_845_star__B831_star_ * PP2B_slash_CaM_Ca_n_minus_CaNAB - k2 * PP2B_slash_CaM_Ca_n_minus_CaNAB_slash_PP2B_sbo_20_sbc__slash_PP2B_sbo_20_sbc__cplx
   with k1 = 1.81064e-16 litre^2 10^-6 mole^-1 second^-1, k2 = 7.2e-16 litre second^-1
145. PP2B_slash_CaM_Ca_n_minus_CaNAB_slash_PP2B_sbo_20_sbc__2: PP2B_slash_CaM_Ca_n_minus_CaNAB_slash_PP2B_sbo_20_sbc__slash_PP2B_sbo_20_sbc__cplx [geometry] => AMPAR_slash_A831_star__B831_star_ [geometry] + PP2B_slash_CaM_Ca_n_minus_CaNAB [geometry]
   rate = k3 * PP2B_slash_CaM_Ca_n_minus_CaNAB_slash_PP2B_sbo_20_sbc__slash_PP2B_sbo_20_sbc__cplx
   with k3 = 1.8e-16 litre second^-1
146. PP2B_slash_CaM_Ca_n_minus_CaNAB_slash_PP2B_sbo_21_sbc__1: AMPAR_slash_A_B845_star_ [geometry] + PP2B_slash_CaM_Ca_n_minus_CaNAB [geometry] <=> PP2B_slash_CaM_Ca_n_minus_CaNAB_slash_PP2B_sbo_21_sbc__slash_PP2B_sbo_21_sbc__cplx [geometry]
   rate = k1 * AMPAR_slash_A_B845_star_ * PP2B_slash_CaM_Ca_n_minus_CaNAB - k2 * PP2B_slash_CaM_Ca_n_minus_CaNAB_slash_PP2B_sbo_21_sbc__slash_PP2B_sbo_21_sbc__cplx
   with k1 = 1.81064e-16 litre^2 10^-6 mole^-1 second^-1, k2 = 7.2e-16 litre second^-1
147. PP2B_slash_CaM_Ca_n_minus_CaNAB_slash_PP2B_sbo_21_sbc__2: PP2B_slash_CaM_Ca_n_minus_CaNAB_slash_PP2B_sbo_21_sbc__slash_PP2B_sbo_21_sbc__cplx [geometry] => AMPAR_slash_A_B [geometry] + PP2B_slash_CaM_Ca_n_minus_CaNAB [geometry]
   rate = k3 * PP2B_slash_CaM_Ca_n_minus_CaNAB_slash_PP2B_sbo_21_sbc__slash_PP2B_sbo_21_sbc__cplx
   with k3 = 1.8e-16 litre second^-1
148. PP2B_slash_CaM_Ca_n_minus_CaNAB_slash_PP2B_sbo_22_sbc__1: AMPAR_slash_A831_star__B845_star_ [geometry] + PP2B_slash_CaM_Ca_n_minus_CaNAB [geometry] <=> PP2B_slash_CaM_Ca_n_minus_CaNAB_slash_PP2B_sbo_22_sbc__slash_PP2B_sbo_22_sbc__cplx [geometry]
   rate = k1 * AMPAR_slash_A831_star__B845_star_ * PP2B_slash_CaM_Ca_n_minus_CaNAB - k2 * PP2B_slash_CaM_Ca_n_minus_CaNAB_slash_PP2B_sbo_22_sbc__slash_PP2B_sbo_22_sbc__cplx
   with k1 = 1.81064e-16 litre^2 10^-6 mole^-1 second^-1, k2 = 7.2e-16 litre second^-1
149. PP2B_slash_CaM_Ca_n_minus_CaNAB_slash_PP2B_sbo_22_sbc__2: PP2B_slash_CaM_Ca_n_minus_CaNAB_slash_PP2B_sbo_22_sbc__slash_PP2B_sbo_22_sbc__cplx [geometry] => AMPAR_slash_A831_star__B [geometry] + PP2B_slash_CaM_Ca_n_minus_CaNAB [geometry]
   rate = k3 * PP2B_slash_CaM_Ca_n_minus_CaNAB_slash_PP2B_sbo_22_sbc__slash_PP2B_sbo_22_sbc__cplx
   with k3 = 1.8e-16 litre second^-1
150. PP2B_slash_CaM_Ca_n_minus_CaNAB_slash_PP2B_sbo_23_sbc__1: AMPAR_slash_A_B831_star_845_star_ [geometry] + PP2B_slash_CaM_Ca_n_minus_CaNAB [geometry] <=> PP2B_slash_CaM_Ca_n_minus_CaNAB_slash_PP2B_sbo_23_sbc__slash_PP2B_sbo_23_sbc__cplx [geometry]
   rate = k1 * AMPAR_slash_A_B831_star_845_star_ * PP2B_slash_CaM_Ca_n_minus_CaNAB - k2 * PP2B_slash_CaM_Ca_n_minus_CaNAB_slash_PP2B_sbo_23_sbc__slash_PP2B_sbo_23_sbc__cplx
   with k1 = 1.81064e-16 litre^2 10^-6 mole^-1 second^-1, k2 = 7.2e-16 litre second^-1
151. PP2B_slash_CaM_Ca_n_minus_CaNAB_slash_PP2B_sbo_23_sbc__2: PP2B_slash_CaM_Ca_n_minus_CaNAB_slash_PP2B_sbo_23_sbc__slash_PP2B_sbo_23_sbc__cplx [geometry] => AMPAR_slash_A_B831_star_ [geometry] + PP2B_slash_CaM_Ca_n_minus_CaNAB [geometry]
   rate = k3 * PP2B_slash_CaM_Ca_n_minus_CaNAB_slash_PP2B_sbo_23_sbc__slash_PP2B_sbo_23_sbc__cplx
   with k3 = 1.8e-16 litre second^-1
152. PP2B_slash_CaM_Ca_n_minus_CaNAB_slash_PP2B_sbo_24_sbc__1: AMPAR_slash_A831_star__B831_star_845_star_ [geometry] + PP2B_slash_CaM_Ca_n_minus_CaNAB [geometry] <=> PP2B_slash_CaM_Ca_n_minus_CaNAB_slash_PP2B_sbo_24_sbc__slash_PP2B_sbo_24_sbc__cplx [geometry]
   rate = k1 * AMPAR_slash_A831_star__B831_star_845_star_ * PP2B_slash_CaM_Ca_n_minus_CaNAB - k2 * PP2B_slash_CaM_Ca_n_minus_CaNAB_slash_PP2B_sbo_24_sbc__slash_PP2B_sbo_24_sbc__cplx
   with k1 = 1.81064e-16 litre^2 10^-6 mole^-1 second^-1, k2 = 7.2e-16 litre second^-1
153. PP2B_slash_CaM_Ca_n_minus_CaNAB_slash_PP2B_sbo_24_sbc__2: PP2B_slash_CaM_Ca_n_minus_CaNAB_slash_PP2B_sbo_24_sbc__slash_PP2B_sbo_24_sbc__cplx [geometry] => AMPAR_slash_A831_star__B831_star_ [geometry] + PP2B_slash_CaM_Ca_n_minus_CaNAB [geometry]
   rate = k3 * PP2B_slash_CaM_Ca_n_minus_CaNAB_slash_PP2B_sbo_24_sbc__slash_PP2B_sbo_24_sbc__cplx
   with k3 = 1.8e-16 litre second^-1
154. PP2B_slash_CaM_Ca_n_minus_CaNAB_slash_PP2B_sbo_25_sbc__1: AMPAR_slash_A845_star__B845_star_ [geometry] + PP2B_slash_CaM_Ca_n_minus_CaNAB [geometry] <=> PP2B_slash_CaM_Ca_n_minus_CaNAB_slash_PP2B_sbo_25_sbc__slash_PP2B_sbo_25_sbc__cplx [geometry]
   rate = k1 * AMPAR_slash_A845_star__B845_star_ * PP2B_slash_CaM_Ca_n_minus_CaNAB - k2 * PP2B_slash_CaM_Ca_n_minus_CaNAB_slash_PP2B_sbo_25_sbc__slash_PP2B_sbo_25_sbc__cplx
   with k1 = 1.81064e-16 litre^2 10^-6 mole^-1 second^-1, k2 = 7.2e-16 litre second^-1
155. PP2B_slash_CaM_Ca_n_minus_CaNAB_slash_PP2B_sbo_25_sbc__2: PP2B_slash_CaM_Ca_n_minus_CaNAB_slash_PP2B_sbo_25_sbc__slash_PP2B_sbo_25_sbc__cplx [geometry] => AMPAR_slash_A_B845_star_ [geometry] + PP2B_slash_CaM_Ca_n_minus_CaNAB [geometry]
   rate = k3 * PP2B_slash_CaM_Ca_n_minus_CaNAB_slash_PP2B_sbo_25_sbc__slash_PP2B_sbo_25_sbc__cplx
   with k3 = 1.8e-16 litre second^-1
156. PP2B_slash_CaM_Ca_n_minus_CaNAB_slash_PP2B_sbo_26_sbc__1: AMPAR_slash_A831_star_845_star__B845_star_ [geometry] + PP2B_slash_CaM_Ca_n_minus_CaNAB [geometry] <=> PP2B_slash_CaM_Ca_n_minus_CaNAB_slash_PP2B_sbo_26_sbc__slash_PP2B_sbo_26_sbc__cplx [geometry]
   rate = k1 * AMPAR_slash_A831_star_845_star__B845_star_ * PP2B_slash_CaM_Ca_n_minus_CaNAB - k2 * PP2B_slash_CaM_Ca_n_minus_CaNAB_slash_PP2B_sbo_26_sbc__slash_PP2B_sbo_26_sbc__cplx
   with k1 = 1.81064e-16 litre^2 10^-6 mole^-1 second^-1, k2 = 7.2e-16 litre second^-1
157. PP2B_slash_CaM_Ca_n_minus_CaNAB_slash_PP2B_sbo_26_sbc__2: PP2B_slash_CaM_Ca_n_minus_CaNAB_slash_PP2B_sbo_26_sbc__slash_PP2B_sbo_26_sbc__cplx [geometry] => AMPAR_slash_A831_star__B845_star_ [geometry] + PP2B_slash_CaM_Ca_n_minus_CaNAB [geometry]
   rate = k3 * PP2B_slash_CaM_Ca_n_minus_CaNAB_slash_PP2B_sbo_26_sbc__slash_PP2B_sbo_26_sbc__cplx
   with k3 = 1.8e-16 litre second^-1
158. PP2B_slash_CaM_Ca_n_minus_CaNAB_slash_PP2B_sbo_27_sbc__1: AMPAR_slash_A845_star__B831_star_845_star_ [geometry] + PP2B_slash_CaM_Ca_n_minus_CaNAB [geometry] <=> PP2B_slash_CaM_Ca_n_minus_CaNAB_slash_PP2B_sbo_27_sbc__slash_PP2B_sbo_27_sbc__cplx [geometry]
   rate = k1 * AMPAR_slash_A845_star__B831_star_845_star_ * PP2B_slash_CaM_Ca_n_minus_CaNAB - k2 * PP2B_slash_CaM_Ca_n_minus_CaNAB_slash_PP2B_sbo_27_sbc__slash_PP2B_sbo_27_sbc__cplx
   with k1 = 1.81064e-16 litre^2 10^-6 mole^-1 second^-1, k2 = 7.2e-16 litre second^-1
159. PP2B_slash_CaM_Ca_n_minus_CaNAB_slash_PP2B_sbo_27_sbc__2: PP2B_slash_CaM_Ca_n_minus_CaNAB_slash_PP2B_sbo_27_sbc__slash_PP2B_sbo_27_sbc__cplx [geometry] => AMPAR_slash_A_B831_star_845_star_ [geometry] + PP2B_slash_CaM_Ca_n_minus_CaNAB [geometry]
   rate = k3 * PP2B_slash_CaM_Ca_n_minus_CaNAB_slash_PP2B_sbo_27_sbc__slash_PP2B_sbo_27_sbc__cplx
   with k3 = 1.8e-16 litre second^-1
160. PP2B_slash_CaM_Ca_n_minus_CaNAB_slash_PP2B_sbo_28_sbc__1: AMPAR_slash_A835_star_845_star__B835_star_845_star_ [geometry] + PP2B_slash_CaM_Ca_n_minus_CaNAB [geometry] <=> PP2B_slash_CaM_Ca_n_minus_CaNAB_slash_PP2B_sbo_28_sbc__slash_PP2B_sbo_28_sbc__cplx [geometry]
   rate = k1 * AMPAR_slash_A835_star_845_star__B835_star_845_star_ * PP2B_slash_CaM_Ca_n_minus_CaNAB - k2 * PP2B_slash_CaM_Ca_n_minus_CaNAB_slash_PP2B_sbo_28_sbc__slash_PP2B_sbo_28_sbc__cplx
   with k1 = 1.81064e-16 litre^2 10^-6 mole^-1 second^-1, k2 = 7.2e-16 litre second^-1
161. PP2B_slash_CaM_Ca_n_minus_CaNAB_slash_PP2B_sbo_28_sbc__2: PP2B_slash_CaM_Ca_n_minus_CaNAB_slash_PP2B_sbo_28_sbc__slash_PP2B_sbo_28_sbc__cplx [geometry] => AMPAR_slash_A831_star__B831_star_845_star_ [geometry] + PP2B_slash_CaM_Ca_n_minus_CaNAB [geometry]
   rate = k3 * PP2B_slash_CaM_Ca_n_minus_CaNAB_slash_PP2B_sbo_28_sbc__slash_PP2B_sbo_28_sbc__cplx
   with k3 = 1.8e-16 litre second^-1
162. PP2B_slash_CaM_Ca_n_minus_CaNAB_slash_PP2B_sbo_29_sbc__1: AMPAR_slash_A845_star__B845_star_ [geometry] + PP2B_slash_CaM_Ca_n_minus_CaNAB [geometry] <=> PP2B_slash_CaM_Ca_n_minus_CaNAB_slash_PP2B_sbo_29_sbc__slash_PP2B_sbo_29_sbc__cplx [geometry]
   rate = k1 * AMPAR_slash_A845_star__B845_star_ * PP2B_slash_CaM_Ca_n_minus_CaNAB - k2 * PP2B_slash_CaM_Ca_n_minus_CaNAB_slash_PP2B_sbo_29_sbc__slash_PP2B_sbo_29_sbc__cplx
   with k1 = 1.81064e-16 litre^2 10^-6 mole^-1 second^-1, k2 = 7.2e-16 litre second^-1
163. PP2B_slash_CaM_Ca_n_minus_CaNAB_slash_PP2B_sbo_29_sbc__2: PP2B_slash_CaM_Ca_n_minus_CaNAB_slash_PP2B_sbo_29_sbc__slash_PP2B_sbo_29_sbc__cplx [geometry] => AMPAR_slash_A845_star__B [geometry] + PP2B_slash_CaM_Ca_n_minus_CaNAB [geometry]
   rate = k3 * PP2B_slash_CaM_Ca_n_minus_CaNAB_slash_PP2B_sbo_29_sbc__slash_PP2B_sbo_29_sbc__cplx
   with k3 = 1.8e-16 litre second^-1
164. PP2B_slash_CaM_Ca_n_minus_CaNAB_slash_PP2B_sbo_30_sbc__1: AMPAR_slash_A831_star_845_star__B845_star_ [geometry] + PP2B_slash_CaM_Ca_n_minus_CaNAB [geometry] <=> PP2B_slash_CaM_Ca_n_minus_CaNAB_slash_PP2B_sbo_30_sbc__slash_PP2B_sbo_30_sbc__cplx [geometry]
   rate = k1 * AMPAR_slash_A831_star_845_star__B845_star_ * PP2B_slash_CaM_Ca_n_minus_CaNAB - k2 * PP2B_slash_CaM_Ca_n_minus_CaNAB_slash_PP2B_sbo_30_sbc__slash_PP2B_sbo_30_sbc__cplx
   with k1 = 1.81064e-16 litre^2 10^-6 mole^-1 second^-1, k2 = 7.2e-16 litre second^-1
165. PP2B_slash_CaM_Ca_n_minus_CaNAB_slash_PP2B_sbo_30_sbc__2: PP2B_slash_CaM_Ca_n_minus_CaNAB_slash_PP2B_sbo_30_sbc__slash_PP2B_sbo_30_sbc__cplx [geometry] => AMPAR_slash_A831_star_845_star__B [geometry] + PP2B_slash_CaM_Ca_n_minus_CaNAB [geometry]
   rate = k3 * PP2B_slash_CaM_Ca_n_minus_CaNAB_slash_PP2B_sbo_30_sbc__slash_PP2B_sbo_30_sbc__cplx
   with k3 = 1.8e-16 litre second^-1
166. PP2B_slash_CaM_Ca_n_minus_CaNAB_slash_PP2B_sbo_31_sbc__1: AMPAR_slash_A845_star__B831_star_845_star_ [geometry] + PP2B_slash_CaM_Ca_n_minus_CaNAB [geometry] <=> PP2B_slash_CaM_Ca_n_minus_CaNAB_slash_PP2B_sbo_31_sbc__slash_PP2B_sbo_31_sbc__cplx [geometry]
   rate = k1 * AMPAR_slash_A845_star__B831_star_845_star_ * PP2B_slash_CaM_Ca_n_minus_CaNAB - k2 * PP2B_slash_CaM_Ca_n_minus_CaNAB_slash_PP2B_sbo_31_sbc__slash_PP2B_sbo_31_sbc__cplx
   with k1 = 1.81064e-16 litre^2 10^-6 mole^-1 second^-1, k2 = 7.2e-16 litre second^-1
167. PP2B_slash_CaM_Ca_n_minus_CaNAB_slash_PP2B_sbo_31_sbc__2: PP2B_slash_CaM_Ca_n_minus_CaNAB_slash_PP2B_sbo_31_sbc__slash_PP2B_sbo_31_sbc__cplx [geometry] => AMPAR_slash_A845_star__B831_star_ [geometry] + PP2B_slash_CaM_Ca_n_minus_CaNAB [geometry]
   rate = k3 * PP2B_slash_CaM_Ca_n_minus_CaNAB_slash_PP2B_sbo_31_sbc__slash_PP2B_sbo_31_sbc__cplx
   with k3 = 1.8e-16 litre second^-1
168. PP2B_slash_CaM_Ca_n_minus_CaNAB_slash_PP2B_sbo_32_sbc__1: AMPAR_slash_A835_star_845_star__B835_star_845_star_ [geometry] + PP2B_slash_CaM_Ca_n_minus_CaNAB [geometry] <=> PP2B_slash_CaM_Ca_n_minus_CaNAB_slash_PP2B_sbo_32_sbc__slash_PP2B_sbo_32_sbc__cplx [geometry]
   rate = k1 * AMPAR_slash_A835_star_845_star__B835_star_845_star_ * PP2B_slash_CaM_Ca_n_minus_CaNAB - k2 * PP2B_slash_CaM_Ca_n_minus_CaNAB_slash_PP2B_sbo_32_sbc__slash_PP2B_sbo_32_sbc__cplx
   with k1 = 1.81064e-16 litre^2 10^-6 mole^-1 second^-1, k2 = 7.2e-16 litre second^-1
169. PP2B_slash_CaM_Ca_n_minus_CaNAB_slash_PP2B_sbo_32_sbc__2: PP2B_slash_CaM_Ca_n_minus_CaNAB_slash_PP2B_sbo_32_sbc__slash_PP2B_sbo_32_sbc__cplx [geometry] => AMPAR_slash_A831_star_845_star__B831_star_ [geometry] + PP2B_slash_CaM_Ca_n_minus_CaNAB [geometry]
   rate = k3 * PP2B_slash_CaM_Ca_n_minus_CaNAB_slash_PP2B_sbo_32_sbc__slash_PP2B_sbo_32_sbc__cplx
   with k3 = 1.8e-16 litre second^-1
170. PP2B_slash_CaM_Ca_n_minus_CaNAB_slash_PP2B_1: AMPAR_memb_slash_A845_star__B845_star_ [geometry_sbo_1_sbc_] + PP2B_slash_CaM_Ca_n_minus_CaNAB [geometry] <=> PP2B_slash_CaM_Ca_n_minus_CaNAB_slash_PP2B_slash_PP2B_cplx [geometry]
   rate = k1 * AMPAR_memb_slash_A845_star__B845_star_ * PP2B_slash_CaM_Ca_n_minus_CaNAB - k2 * PP2B_slash_CaM_Ca_n_minus_CaNAB_slash_PP2B_slash_PP2B_cplx
   with k1 = 2.01182e-17 litre^2 10^-6 mole^-1 second^-1, k2 = 7.2e-16 litre second^-1
171. PP2B_slash_CaM_Ca_n_minus_CaNAB_slash_PP2B_2: PP2B_slash_CaM_Ca_n_minus_CaNAB_slash_PP2B_slash_PP2B_cplx [geometry] => AMPAR_memb_slash_A_B845_star_ [geometry_sbo_1_sbc_] + PP2B_slash_CaM_Ca_n_minus_CaNAB [geometry]
   rate = k3 * PP2B_slash_CaM_Ca_n_minus_CaNAB_slash_PP2B_slash_PP2B_cplx
   with k3 = 1.8e-16 litre second^-1
172. PP2B_slash_CaM_Ca_n_minus_CaNAB_slash_PP2B_sbo_1_sbc__1: AMPAR_memb_slash_A845_star__B845_star_ [geometry_sbo_1_sbc_] + PP2B_slash_CaM_Ca_n_minus_CaNAB [geometry] <=> PP2B_slash_CaM_Ca_n_minus_CaNAB_slash_PP2B_sbo_1_sbc__slash_PP2B_sbo_1_sbc__cplx [geometry]
   rate = k1 * AMPAR_memb_slash_A845_star__B845_star_ * PP2B_slash_CaM_Ca_n_minus_CaNAB - k2 * PP2B_slash_CaM_Ca_n_minus_CaNAB_slash_PP2B_sbo_1_sbc__slash_PP2B_sbo_1_sbc__cplx
   with k1 = 2.01182e-17 litre^2 10^-6 mole^-1 second^-1, k2 = 7.2e-16 litre second^-1
173. PP2B_slash_CaM_Ca_n_minus_CaNAB_slash_PP2B_sbo_1_sbc__2: PP2B_slash_CaM_Ca_n_minus_CaNAB_slash_PP2B_sbo_1_sbc__slash_PP2B_sbo_1_sbc__cplx [geometry] => AMPAR_memb_slash_A845_star__B [geometry_sbo_1_sbc_] + PP2B_slash_CaM_Ca_n_minus_CaNAB [geometry]
   rate = k3 * PP2B_slash_CaM_Ca_n_minus_CaNAB_slash_PP2B_sbo_1_sbc__slash_PP2B_sbo_1_sbc__cplx
   with k3 = 1.8e-16 litre second^-1
174. PP2B_slash_CaM_Ca_n_minus_CaNAB_slash_PP2B_sbo_2_sbc__1: AMPAR_memb_slash_A_B845_star_ [geometry_sbo_1_sbc_] + PP2B_slash_CaM_Ca_n_minus_CaNAB [geometry] <=> PP2B_slash_CaM_Ca_n_minus_CaNAB_slash_PP2B_sbo_2_sbc__slash_PP2B_sbo_2_sbc__cplx [geometry]
   rate = k1 * AMPAR_memb_slash_A_B845_star_ * PP2B_slash_CaM_Ca_n_minus_CaNAB - k2 * PP2B_slash_CaM_Ca_n_minus_CaNAB_slash_PP2B_sbo_2_sbc__slash_PP2B_sbo_2_sbc__cplx
   with k1 = 2.01182e-17 litre^2 10^-6 mole^-1 second^-1, k2 = 7.2e-16 litre second^-1
175. PP2B_slash_CaM_Ca_n_minus_CaNAB_slash_PP2B_sbo_2_sbc__2: PP2B_slash_CaM_Ca_n_minus_CaNAB_slash_PP2B_sbo_2_sbc__slash_PP2B_sbo_2_sbc__cplx [geometry] => AMPAR_memb_slash_A_B [geometry_sbo_1_sbc_] + PP2B_slash_CaM_Ca_n_minus_CaNAB [geometry]
   rate = k3 * PP2B_slash_CaM_Ca_n_minus_CaNAB_slash_PP2B_sbo_2_sbc__slash_PP2B_sbo_2_sbc__cplx
   with k3 = 1.8e-16 litre second^-1
176. PP2B_slash_CaM_Ca_n_minus_CaNAB_slash_PP2B_sbo_3_sbc__1: AMPAR_memb_slash_A845_star__B [geometry_sbo_1_sbc_] + PP2B_slash_CaM_Ca_n_minus_CaNAB [geometry] <=> PP2B_slash_CaM_Ca_n_minus_CaNAB_slash_PP2B_sbo_3_sbc__slash_PP2B_sbo_3_sbc__cplx [geometry]
   rate = k1 * AMPAR_memb_slash_A845_star__B * PP2B_slash_CaM_Ca_n_minus_CaNAB - k2 * PP2B_slash_CaM_Ca_n_minus_CaNAB_slash_PP2B_sbo_3_sbc__slash_PP2B_sbo_3_sbc__cplx
   with k1 = 2.01182e-17 litre^2 10^-6 mole^-1 second^-1, k2 = 7.2e-16 litre second^-1
177. PP2B_slash_CaM_Ca_n_minus_CaNAB_slash_PP2B_sbo_3_sbc__2: PP2B_slash_CaM_Ca_n_minus_CaNAB_slash_PP2B_sbo_3_sbc__slash_PP2B_sbo_3_sbc__cplx [geometry] => AMPAR_memb_slash_A_B [geometry_sbo_1_sbc_] + PP2B_slash_CaM_Ca_n_minus_CaNAB [geometry]
   rate = k3 * PP2B_slash_CaM_Ca_n_minus_CaNAB_slash_PP2B_sbo_3_sbc__slash_PP2B_sbo_3_sbc__cplx
   with k3 = 1.8e-16 litre second^-1
178. PP2B_slash_CaM_Ca_n_minus_CaNAB_slash_PP2B_sbo_4_sbc__1: AMPAR_memb_slash_A831_star_845_star__B845_star_ [geometry_sbo_1_sbc_] + PP2B_slash_CaM_Ca_n_minus_CaNAB [geometry] <=> PP2B_slash_CaM_Ca_n_minus_CaNAB_slash_PP2B_sbo_4_sbc__slash_PP2B_sbo_4_sbc__cplx [geometry]
   rate = k1 * AMPAR_memb_slash_A831_star_845_star__B845_star_ * PP2B_slash_CaM_Ca_n_minus_CaNAB - k2 * PP2B_slash_CaM_Ca_n_minus_CaNAB_slash_PP2B_sbo_4_sbc__slash_PP2B_sbo_4_sbc__cplx
   with k1 = 2.01182e-17 litre^2 10^-6 mole^-1 second^-1, k2 = 7.2e-16 litre second^-1
179. PP2B_slash_CaM_Ca_n_minus_CaNAB_slash_PP2B_sbo_4_sbc__2: PP2B_slash_CaM_Ca_n_minus_CaNAB_slash_PP2B_sbo_4_sbc__slash_PP2B_sbo_4_sbc__cplx [geometry] => AMPAR_memb_slash_A831_star__B845_star_ [geometry_sbo_1_sbc_] + PP2B_slash_CaM_Ca_n_minus_CaNAB [geometry]
   rate = k3 * PP2B_slash_CaM_Ca_n_minus_CaNAB_slash_PP2B_sbo_4_sbc__slash_PP2B_sbo_4_sbc__cplx
   with k3 = 1.8e-16 litre second^-1
180. PP2B_slash_CaM_Ca_n_minus_CaNAB_slash_PP2B_sbo_5_sbc__1: AMPAR_memb_slash_A831_star_845_star__B845_star_ [geometry_sbo_1_sbc_] + PP2B_slash_CaM_Ca_n_minus_CaNAB [geometry] <=> PP2B_slash_CaM_Ca_n_minus_CaNAB_slash_PP2B_sbo_5_sbc__slash_PP2B_sbo_5_sbc__cplx [geometry]
   rate = k1 * AMPAR_memb_slash_A831_star_845_star__B845_star_ * PP2B_slash_CaM_Ca_n_minus_CaNAB - k2 * PP2B_slash_CaM_Ca_n_minus_CaNAB_slash_PP2B_sbo_5_sbc__slash_PP2B_sbo_5_sbc__cplx
   with k1 = 2.01182e-17 litre^2 10^-6 mole^-1 second^-1, k2 = 7.2e-16 litre second^-1
181. PP2B_slash_CaM_Ca_n_minus_CaNAB_slash_PP2B_sbo_5_sbc__2: PP2B_slash_CaM_Ca_n_minus_CaNAB_slash_PP2B_sbo_5_sbc__slash_PP2B_sbo_5_sbc__cplx [geometry] => AMPAR_memb_slash_A831_star_845_star__B [geometry_sbo_1_sbc_] + PP2B_slash_CaM_Ca_n_minus_CaNAB [geometry]
   rate = k3 * PP2B_slash_CaM_Ca_n_minus_CaNAB_slash_PP2B_sbo_5_sbc__slash_PP2B_sbo_5_sbc__cplx
   with k3 = 1.8e-16 litre second^-1
182. PP2B_slash_CaM_Ca_n_minus_CaNAB_slash_PP2B_sbo_6_sbc__1: AMPAR_memb_slash_A831_star__B845_star_ [geometry_sbo_1_sbc_] + PP2B_slash_CaM_Ca_n_minus_CaNAB [geometry] <=> PP2B_slash_CaM_Ca_n_minus_CaNAB_slash_PP2B_sbo_6_sbc__slash_PP2B_sbo_6_sbc__cplx [geometry]
   rate = k1 * AMPAR_memb_slash_A831_star__B845_star_ * PP2B_slash_CaM_Ca_n_minus_CaNAB - k2 * PP2B_slash_CaM_Ca_n_minus_CaNAB_slash_PP2B_sbo_6_sbc__slash_PP2B_sbo_6_sbc__cplx
   with k1 = 2.01182e-17 litre^2 10^-6 mole^-1 second^-1, k2 = 7.2e-16 litre second^-1
183. PP2B_slash_CaM_Ca_n_minus_CaNAB_slash_PP2B_sbo_6_sbc__2: PP2B_slash_CaM_Ca_n_minus_CaNAB_slash_PP2B_sbo_6_sbc__slash_PP2B_sbo_6_sbc__cplx [geometry] => AMPAR_memb_slash_A831_star__B [geometry_sbo_1_sbc_] + PP2B_slash_CaM_Ca_n_minus_CaNAB [geometry]
   rate = k3 * PP2B_slash_CaM_Ca_n_minus_CaNAB_slash_PP2B_sbo_6_sbc__slash_PP2B_sbo_6_sbc__cplx
   with k3 = 1.8e-16 litre second^-1
184. PP2B_slash_CaM_Ca_n_minus_CaNAB_slash_PP2B_sbo_7_sbc__1: AMPAR_memb_slash_A831_star_845_star__B [geometry_sbo_1_sbc_] + PP2B_slash_CaM_Ca_n_minus_CaNAB [geometry] <=> PP2B_slash_CaM_Ca_n_minus_CaNAB_slash_PP2B_sbo_7_sbc__slash_PP2B_sbo_7_sbc__cplx [geometry]
   rate = k1 * AMPAR_memb_slash_A831_star_845_star__B * PP2B_slash_CaM_Ca_n_minus_CaNAB - k2 * PP2B_slash_CaM_Ca_n_minus_CaNAB_slash_PP2B_sbo_7_sbc__slash_PP2B_sbo_7_sbc__cplx
   with k1 = 2.01182e-17 litre^2 10^-6 mole^-1 second^-1, k2 = 7.2e-16 litre second^-1
185. PP2B_slash_CaM_Ca_n_minus_CaNAB_slash_PP2B_sbo_7_sbc__2: PP2B_slash_CaM_Ca_n_minus_CaNAB_slash_PP2B_sbo_7_sbc__slash_PP2B_sbo_7_sbc__cplx [geometry] => AMPAR_memb_slash_A831_star__B [geometry_sbo_1_sbc_] + PP2B_slash_CaM_Ca_n_minus_CaNAB [geometry]
   rate = k3 * PP2B_slash_CaM_Ca_n_minus_CaNAB_slash_PP2B_sbo_7_sbc__slash_PP2B_sbo_7_sbc__cplx
   with k3 = 1.8e-16 litre second^-1
186. PP2B_slash_CaM_Ca_n_minus_CaNAB_slash_PP2B_sbo_8_sbc__1: AMPAR_memb_slash_A845_star__B831_star_845_star_ [geometry_sbo_1_sbc_] + PP2B_slash_CaM_Ca_n_minus_CaNAB [geometry] <=> PP2B_slash_CaM_Ca_n_minus_CaNAB_slash_PP2B_sbo_8_sbc__slash_PP2B_sbo_8_sbc__cplx [geometry]
   rate = k1 * AMPAR_memb_slash_A845_star__B831_star_845_star_ * PP2B_slash_CaM_Ca_n_minus_CaNAB - k2 * PP2B_slash_CaM_Ca_n_minus_CaNAB_slash_PP2B_sbo_8_sbc__slash_PP2B_sbo_8_sbc__cplx
   with k1 = 2.01182e-17 litre^2 10^-6 mole^-1 second^-1, k2 = 7.2e-16 litre second^-1
187. PP2B_slash_CaM_Ca_n_minus_CaNAB_slash_PP2B_sbo_8_sbc__2: PP2B_slash_CaM_Ca_n_minus_CaNAB_slash_PP2B_sbo_8_sbc__slash_PP2B_sbo_8_sbc__cplx [geometry] => AMPAR_memb_slash_A_B831_star_845_star_ [geometry_sbo_1_sbc_] + PP2B_slash_CaM_Ca_n_minus_CaNAB [geometry]
   rate = k3 * PP2B_slash_CaM_Ca_n_minus_CaNAB_slash_PP2B_sbo_8_sbc__slash_PP2B_sbo_8_sbc__cplx
   with k3 = 1.8e-16 litre second^-1
188. PP2B_slash_CaM_Ca_n_minus_CaNAB_slash_PP2B_sbo_9_sbc__1: AMPAR_memb_slash_A845_star__B831_star_845_star_ [geometry_sbo_1_sbc_] + PP2B_slash_CaM_Ca_n_minus_CaNAB [geometry] <=> PP2B_slash_CaM_Ca_n_minus_CaNAB_slash_PP2B_sbo_9_sbc__slash_PP2B_sbo_9_sbc__cplx [geometry]
   rate = k1 * AMPAR_memb_slash_A845_star__B831_star_845_star_ * PP2B_slash_CaM_Ca_n_minus_CaNAB - k2 * PP2B_slash_CaM_Ca_n_minus_CaNAB_slash_PP2B_sbo_9_sbc__slash_PP2B_sbo_9_sbc__cplx
   with k1 = 2.01182e-17 litre^2 10^-6 mole^-1 second^-1, k2 = 7.2e-16 litre second^-1
189. PP2B_slash_CaM_Ca_n_minus_CaNAB_slash_PP2B_sbo_9_sbc__2: PP2B_slash_CaM_Ca_n_minus_CaNAB_slash_PP2B_sbo_9_sbc__slash_PP2B_sbo_9_sbc__cplx [geometry] => AMPAR_memb_slash_A845_star__B831_star_ [geometry_sbo_1_sbc_] + PP2B_slash_CaM_Ca_n_minus_CaNAB [geometry]
   rate = k3 * PP2B_slash_CaM_Ca_n_minus_CaNAB_slash_PP2B_sbo_9_sbc__slash_PP2B_sbo_9_sbc__cplx
   with k3 = 1.8e-16 litre second^-1
190. PP2B_slash_CaM_Ca_n_minus_CaNAB_slash_PP2B_sbo_10_sbc__1: AMPAR_memb_slash_A_B831_star_845_star_ [geometry_sbo_1_sbc_] + PP2B_slash_CaM_Ca_n_minus_CaNAB [geometry] <=> PP2B_slash_CaM_Ca_n_minus_CaNAB_slash_PP2B_sbo_10_sbc__slash_PP2B_sbo_10_sbc__cplx [geometry]
   rate = k1 * AMPAR_memb_slash_A_B831_star_845_star_ * PP2B_slash_CaM_Ca_n_minus_CaNAB - k2 * PP2B_slash_CaM_Ca_n_minus_CaNAB_slash_PP2B_sbo_10_sbc__slash_PP2B_sbo_10_sbc__cplx
   with k1 = 2.01182e-17 litre^2 10^-6 mole^-1 second^-1, k2 = 7.2e-16 litre second^-1
191. PP2B_slash_CaM_Ca_n_minus_CaNAB_slash_PP2B_sbo_10_sbc__2: PP2B_slash_CaM_Ca_n_minus_CaNAB_slash_PP2B_sbo_10_sbc__slash_PP2B_sbo_10_sbc__cplx [geometry] => AMPAR_memb_slash_A_B831_star_ [geometry_sbo_1_sbc_] + PP2B_slash_CaM_Ca_n_minus_CaNAB [geometry]
   rate = k3 * PP2B_slash_CaM_Ca_n_minus_CaNAB_slash_PP2B_sbo_10_sbc__slash_PP2B_sbo_10_sbc__cplx
   with k3 = 1.8e-16 litre second^-1
192. PP2B_slash_CaM_Ca_n_minus_CaNAB_slash_PP2B_sbo_11_sbc__1: AMPAR_memb_slash_A845_star__B831_star_ [geometry_sbo_1_sbc_] + PP2B_slash_CaM_Ca_n_minus_CaNAB [geometry] <=> PP2B_slash_CaM_Ca_n_minus_CaNAB_slash_PP2B_sbo_11_sbc__slash_PP2B_sbo_11_sbc__cplx [geometry]
   rate = k1 * AMPAR_memb_slash_A845_star__B831_star_ * PP2B_slash_CaM_Ca_n_minus_CaNAB - k2 * PP2B_slash_CaM_Ca_n_minus_CaNAB_slash_PP2B_sbo_11_sbc__slash_PP2B_sbo_11_sbc__cplx
   with k1 = 2.01182e-17 litre^2 10^-6 mole^-1 second^-1, k2 = 7.2e-16 litre second^-1
193. PP2B_slash_CaM_Ca_n_minus_CaNAB_slash_PP2B_sbo_11_sbc__2: PP2B_slash_CaM_Ca_n_minus_CaNAB_slash_PP2B_sbo_11_sbc__slash_PP2B_sbo_11_sbc__cplx [geometry] => AMPAR_memb_slash_A_B831_star_ [geometry_sbo_1_sbc_] + PP2B_slash_CaM_Ca_n_minus_CaNAB [geometry]
   rate = k3 * PP2B_slash_CaM_Ca_n_minus_CaNAB_slash_PP2B_sbo_11_sbc__slash_PP2B_sbo_11_sbc__cplx
   with k3 = 1.8e-16 litre second^-1
194. PP2B_slash_CaM_Ca_n_minus_CaNAB_slash_PP2B_sbo_12_sbc__1: AMPAR_memb_slash_A835_star_845_star__B835_star_845_star_ [geometry_sbo_1_sbc_] + PP2B_slash_CaM_Ca_n_minus_CaNAB [geometry] <=> PP2B_slash_CaM_Ca_n_minus_CaNAB_slash_PP2B_sbo_12_sbc__slash_PP2B_sbo_12_sbc__cplx [geometry]
   rate = k1 * AMPAR_memb_slash_A835_star_845_star__B835_star_845_star_ * PP2B_slash_CaM_Ca_n_minus_CaNAB - k2 * PP2B_slash_CaM_Ca_n_minus_CaNAB_slash_PP2B_sbo_12_sbc__slash_PP2B_sbo_12_sbc__cplx
   with k1 = 2.01182e-17 litre^2 10^-6 mole^-1 second^-1, k2 = 7.2e-16 litre second^-1